Ortholog: galactitol 2-dehydrogenase (L-tagatose-forming)
KEGG ortholog K21702
Symbol: gatDH
EC: 1.1.1.406

Functional classification:
KEGG Orthology (KO) > Not Included in Pathway or Brite > Unclassified: metabolism > Enzymes with EC numbers
Enzymes > 1. Oxidoreductases > 1.1  Acting on the CH-OH group of donors > 1.1.1  With NAD+ or NADP+ as acceptor > 1.1.1.406  galactitol 2-dehydrogenase (L-tagatose-forming)

Cross-references:
COG: COG1028

References:
Carius Y et al. Structural insight into substrate differentiation of the sugar-metabolizing enzyme galactitol dehydrogenase from Rhodobacter sphaeroides D. J Biol Chem 285:20006-14 (2010) doi:10.1074/jbc.M110.113738
